# Phosphoglycerate kinase (gene PGK, UniProt B9KFD9, HMDBP13062)

Organism: Campylobacter lari RM2100
EC: 2.7.2.3
Domains: PGK (PF00162)

## Pathways
Biosynthesis of amino acids (map01230); Biosynthesis of secondary metabolites (map01110); Carbon metabolism (map01200); glycolysis; Glycolysis / Gluconeogenesis (map00010); Microbial metabolism in diverse environments (map01120)

## Gene Ontology
Biological process: glycolysis
Cellular component: cytoplasm
Molecular function: ATP binding; phosphoglycerate kinase activity

## References
PMID 18713059